Curated chemical-gene interactions, Comparative Toxicogenomics Database
Organism: organism not stated

The compound binds to protein:
- TSPO (PMID 11266385)

Compound: 4'-chlorodiazepam (MeSH C028513)
